# hsa-miR-6846-5p

Organism: Mus musculus
Source: miRTarBase
Content: experimentally tested microRNA to target interactions; genes are those of the organism named

Weak evidence from HITS-CLIP聽, PMID 24038734 (1):
Slc35e2
